Possible Homo sapiens genes, matched automatically to the figure's text: DKK1, SOX2, SMAD1, OTX2, PAX6, GBX1, PAX3, ZIC1, GSC, MIXL1, SOX17, FOXA2, NANOG, CDX2, KRT7
Possible Mus musculus genes, matched automatically to the figure's text: Dkk1, tk, Sox2, Smad3, Smad2, Smad1, Otx2, Pax6, Gbx1, Aox2, Pax3, Zic1, Gsc, Mixl1, Sox17, Foxa2, Nanog, Pt, Cdx2, Krt7

Caption: Neural ectoderm and neural crest specification in deprivation of the external signals.A. In the lack of external Activin/Nodal and ERK signals, the expression of NANOG decreases in favor of SOX2 expression. SOX2 expression, in turn, activates SMAD interacting protein 1 (SIP1) which blocks mesendoderm differentiation and actively promotes expression of neuroectoderm specific genes - PAX6, OTX2 and GBX1, B. Neural crest (NC) determination occurs in two distinct steps that consist of neural plate border (NPB) and NC specification. NC specification occurs when the WNT molecule binds to its receptor Frizzled (FZ) and interacts with co-receptor LRP5/6, then these interactions can stabilizes β-ctnn by the canonical pathway. Activation of ERK by its phosphorylation downstream of the fibroblast growth factor (FGF) signals also contributes to glycogen synthase kinase-3 (GSK3) inhibition and indirectly assists with neural plate border determination by boosting the expression of the MSX1, PAX3, PAX7 and ZIC1 genes. Also, Leucine-rich repeats and immunoglobulin-like domains 3 (Lrig3) indirectly inhibit ERK activation is required for induction of the neural plate border. BMP signals cooperativly contribute to specify the NPB cells towards functional migratory NC cells by inducing expressions of the SNAIL1, SOX9 and FOXD3 genes, and C. Summarizing intracellular signals required for self-renewal and maintenance of hPSCs and its early differentiation. The major intracellular signals for hPSCs self-renewal and other differentiated progenies are depicted. High and low arrows indicate the amount of each signal inside the cells. Important transcribed genes are also shown for each step. For example, in the epidermis, the level of expression and phosphorylation of SMAD1 is high. This type of cell expresses the retinoic acid receptor (RAR), marked by p63, cytokeratin14 and cytokeratin18 gene expressions.
Paper: Signaling Molecules Governing Pluripotency and Early Lineage Commitments in Human Pluripotent Stem Cells. Ali Fathi, et al. Cell J. 2017 Jul-Sep;19(2):194-203. PMC5412778, F2
Pathway figure: Neural ectoderm and neural crest specification in deprivation of the external signals.A
